LIMCH1 (Homo sapiens): relations recorded in Comparative Toxicogenomics Database
This database curates links between chemicals and genes. Its gene-to-gene pairs are inferred by rule, often only because both genes are linked to the same chemical, so the cited papers may not show a direct effect.

LIMCH1 has its expression controlled by NOG [PMID 27188386]; TGFB1 [PMID 30165855].
LIMCH1 has its state changed by ABCB1 [PMID 25728017, 28903495]; ALAD [PMID 16341691, 19515364, 20510440, 28903495, 30025905, 30081045]; ALDH2 [PMID 28212632, 28903495]; BACH1 [PMID 28903495, 36096218]; GCLM [PMID 25728017, 28903495]; GSTT1 [PMID 25728017, 28903495]; HECTD4 [PMID 28212632, 28903495]; MT2A [PMID 22005883, 28903495]; MYL2 [PMID 28212632, 28903495]; SLC11A2 [PMID 25483413, 28903495]; SLC4A7 [PMID 17687451, 28903495]; STIM1 [PMID 24953315, 28903495]; TRPC1 [PMID 24953315, 28903495]; VDR [PMID 19515364, 20692022, 23433214, 28903495].
LIMCH1 is affected by 17beta-estradiol [PMID 19167446, 19619570, 21185374, 30165855]; 2,3,7,8-tetrachlorodibenzodioxine [PMID 19465110, 19619570]; 3-isobutyl-1-methyl-7H-xanthine [PMID 16997883]; 8-Br-cAMP [PMID 16997883]; Arsenic [PMID 25304211]; Copper [PMID 20971185, 24690739]; Dasatinib [PMID 20579391]; FR900359 [PMID 37730182]; Selenium [PMID 19244175]; Vitamin E [PMID 19244175]; acrolein [PMID 32699268, 32845096]; aflatoxin B1 [PMID 27153756]; all-trans-retinoic acid [PMID 21934132, 23724009]; alpha-pinene [PMID 32699268]; aristolochic acid A [PMID 33212167]; belinostat [PMID 26272509, 27188386]; benzo[a]pyrene [PMID 27901495]; benzo[a]pyrene diol epoxide I [PMID 19150397]; beta-naphthoflavone [PMID 32858204]; bisphenol A [PMID 25181051, 27685785, 28505145, 30816183, 31601247, 32528016 and 1 more]; calcitriol [PMID 16002434]; cisplatin [PMID 27392435]; cobalt dichloride [PMID 22202117]; coumarin [PMID 35688186]; crocidolite asbestos [PMID 25351596, 29279043].
LIMCH1 is affected by cyclosporin A [PMID 22147139, 27989131]; cytarabine [PMID 21198554]; dexamethasone [PMID 16997883]; dimethylarsinous acid [PMID 23487506]; dioxygen [PMID 24205000, 26516004]; disulfiram [PMID 24690739]; dorsomorphin [PMID 27188386]; doxorubicin [PMID 29803840]; ethanol [PMID 28986285]; fulvestrant [PMID 31601247]; hexadecanoic acid [PMID 28073184]; isotretinoin [PMID 20436886]; ivermectin [PMID 32959892]; lead(0) [PMID 28903495]; mercury dibromide [PMID 27188386]; methylarsonous acid [PMID 24625837]; methylmercury chloride [PMID 28001369]; ochratoxin A [PMID 30559759]; ozone [PMID 32699268, 32845096]; panobinostat [PMID 26272509, 27188386]; paracetamol [PMID 21420995, 33387578]; phenylmercury acetate [PMID 26272509, 27188386]; raloxifene hydrochloride [PMID 21185374]; silicon dioxide [PMID 25351596, 25895662]; sodium arsenite [PMID 28589171].
LIMCH1 is affected by temozolomide [PMID 31758290]; tert-butyl hydroperoxide [PMID 15336504]; trichostatin A [PMID 15901671, 24935251]; valproic acid [PMID 15901671, 23179753, 24935251, 25979313, 26272509, 27188386 and 1 more]; volatile organic compound [PMID 32699268]; zinc dichloride [PMID 22202117]; zoledronic acid [PMID 24714768].